Carboxylates (cpd26675) in ModelSEED biochemistry

formula CHO2R, charge 0; SMILES *C(=O)O

Synonyms: carboxylate; carboxylic acid

MetaCyc Carboxylates

Formed in:
- H2O + Aldehydes + 2 Oxidized-ferredoxins <=> 2 H+ + Carboxylates + 2 Reduced-ferredoxins (rxn17209, EC 1.2.7.5)
- H2O + Acceptor + Aldehydes <=> H+ + Carboxylates + Donor-H2 (rxn17214, EC 1.2.99.3, 1.2.99.6)
- Acyl-Phosphates + D-Hexoses <=> Carboxylates + D-Hexose-Phosphate (rxn17674, EC 2.7.1.61)
- H2O + ACYL-COA <=> CoA + Carboxylates (rxn17804, EC 3.1.2.19, 3.1.2.20)
- H2O + H+ + N-Acyl-D-glutamate <=> D-Glutamate + Carboxylates (rxn18172, EC 3.5.1.82)
- H2O + H+ + N-ACYL-D-ASPARTATE <=> D-Aspartate + Carboxylates (rxn18173, EC 3.5.1.83)
- H2O + H+ + Acyl-homoserine-lactones <=> 2-Aminobutan-4-olide + Carboxylates (rxn18175, EC 3.5.1.97)
- 2 H2O + H+ + Nitriles <=> NH3 + Carboxylates (rxn18180, EC 3.5.5.1)
- 2 H2O + H+ + Aliphatic-Nitriles <=> NH3 + Carboxylates (rxn18181, EC 3.5.5.7)
- H2O + CPD-608 <=> AMP + H+ + Carboxylates (rxn18966, EC 3.6.1.20)
- H2O + H+ + Acyl-L-Lysines <=> L-Lysine + Carboxylates (rxn19052, EC 3.5.1.17)
- H2O + Acyl-Phosphates <=> Phosphate + Carboxylates (rxn19069, EC 3.6.1.7)
- H2O + 3-Acyl-pyruvates <=> Pyruvate + Carboxylates (rxn19070, EC 3.7.1.5)
- H2O + Aldehydes + NAD-P-OR-NOP <=> H+ + Carboxylates + NADH-P-OR-NOP (rxn19110, EC 1.2.1.5)
- H2O + NADP + Aldehydes <=> NADPH + H+ + Carboxylates (rxn19116, EC 1.2.1.4)
- H2O + O2 + Aldehydes <=> H2O2 + Carboxylates (rxn19117, EC 1.2.3.1)
- H2O + NAD + Aldehydes <=> NADH + H+ + Carboxylates (rxn19121, EC 1.2.1.3)
- O2 + FMNH2 + Aldehydes <=> H2O + FMN + hn + Carboxylates (rxn19132, EC 1.14.14.3)
- H2O + H+ + N-Acylated-Amino-Acids <=> Carboxylates + L-Amino-Acids (rxn19160, EC 3.5.1.14)
- H2O + ANILIDE <=> Aniline + Carboxylates (rxn19184, EC 3.5.1.13)
- H2O + H+ + CPD-576 <=> L-Aspartate + Carboxylates (rxn19212, EC 3.5.1.15)
- H2O + Carboxylic-esters <=> Alcohols + Carboxylates (rxn19254, EC 3.1.1.1)
- H2O + Ceramides <=> Sphingoid + Carboxylates (rxn19281, EC 3.5.1.23)
- H2O + Phytoceramides <=> Phytosphingosine + Carboxylates (rxn19282, EC 3.5.1.23)
- H2O + Acylcholines <=> Choline + Carboxylates (rxn19303, EC 3.1.1.8)
- 2 H2O + D-Galactosyl-12-diacyl-glycerols <=> Galactosylglycerol + 2 Carboxylates (rxn19744, EC 3.1.1.26)
- H2O + S-ACYLGLUTATHIONE <=> GSH + Carboxylates (rxn19844, EC 3.1.2.7)
- H2O + Triacylglycerols <=> 1,2-Diacyl-sn-glycerol + Carboxylates (rxn20047, EC 3.1.1.34)
- H2O + 2-Acylglycero-Phosphocholines <=> Glycerophosphocholine + Carboxylates (rxn20063, EC 3.1.1.5)
- H2O + PENICILLIN <=> 6-Aminopenicillanate + Carboxylates (rxn20507, EC 3.5.1.11)
- H2O + L-1-phosphatidyl-inositols <=> CPD-1115 + Carboxylates (rxn20582, EC 3.1.1.52)
- H2O + Diacylglycerides <=> Carboxylates + Monoacylglycerols (rxn24525, EC 3.1.1.79)
- H2O + Triacylglycerols <=> H+ + Carboxylates + Diacylglycerides (rxn24526, EC 3.1.1.3, 3.1.1.79)
- H2O + Monoacylglycerols <=> Glycerol + Carboxylates (rxn24527, EC 3.1.1.79)
- H2O + Lecithin <=> Carboxylates + 1-Acylglycero-Phosphocholines (rxn28077, EC 3.1.1.4)
- H2O + Lecithin <=> 2-Acylglycero-Phosphocholines + Carboxylates (rxn38261, EC 3.1.1.32)
- H2O + H+ + N-Acyl-L-amino acid <=> L-Amino acid + Carboxylates (rxn40867, EC 3.5.1.14)
- 2 H2O + Lecithin <=> Glycerophosphocholine + 2 Carboxylates (rxn40873)
- H2O + Aldehydes + ETR-Quinones <=> Carboxylates + ETR-Quinols (rxn42876, EC 1.2.5.2)
- H2O + H+ + CPD3DJ-82 <=> Sphinganine + Carboxylates (rxn42883)
- H2O + H+ + N-Acyl-L-amino acid <=> Carboxylates + Aromatic-L-Amino-Acids (rxn42959)
- H2O + H+ + Acyl-homoserine-lactones <=> L-Homoserine lactone + Carboxylates (rxn43370)
- H2O + 2-Lysophosphatidylcholines <=> Glycerophosphocholine + Carboxylates (rxn43929)
- H+ + DMSP + ACYL-COA <=> DMSP-CoA + Carboxylates (rxn44351)
- H2O + FAD + Aldehydes <=> FADH2 + Carboxylates (rxn44740, EC 1.2.99.7)
- H2O + 2-LYSOPHOSPHATIDYLETHANOLAMINES <=> Glycerophosphoethanolamine + Carboxylates (rxn45005)
- H2O + H+ + N-Acyl-L-glutamine <=> L-Glutamine + Carboxylates (rxn46001)
- H+ + ACYL-COA + 3-sulfinopropanoate <=> Carboxylates + 3-sulfinopropanoyl-CoA (rxn46931)
- H2O + 2-ACYL-GPE <=> Glycerophosphoethanolamine + Carboxylates (rxn48159)
- H2O + L-1-phosphatidyl-inositols <=> 1-Acylglycerophosphoinositol + Carboxylates (rxn48243, EC 3.1.1.52)
- H2O + H+ + N-ACYL-D-AMINO-ACID <=> Carboxylates + D-Amino-Acids (rxn48282, EC 3.5.1.81)
- H2O + Lysophospholipids <=> Carboxylates + Glycerophosphodiesters (rxn57054)
Consumed in:
- ATP + Carboxylates + General-Protein-Substrates <=> PPi + AMP + Acyl-protein-thioesters (rxn18998, EC 6.2.1.19)
- CoA + GTP + Carboxylates <=> Phosphate + GDP + H+ + ACYL-COA (rxn19036, EC 6.2.1.10)
- ATP + CoA + Carboxylates <=> PPi + AMP + H+ + ACYL-COA (rxn19245, EC 6.2.1.2)
- NADP + Eugenol + Carboxylates <=> NADPH + H+ + Coniferyl-Esters (rxn23259, EC 1.1.1.318)